Reaction: alpha-maltotriose (MNXM1104527) + ATP (MNXM3) + PD00237 (MNXM588822) = MONOMER0-158 (MNXM570853)
Not balanced or not checked.
Compounds:
- alpha-maltotriose (MNXM1104527; chebi:27931), C18H32O16, charge 0, SMILES OC[C@H]1O[C@H](O[C@H]2[C@H](O)[C@@H](O)[C@@H](O[C@H]3[C@H](O)[C@@H](O)[C@@H](O)O[C@@H]3CO)O[C@@H]2CO)[C@H](O)[C@@H](O)[C@@H]1O
- ATP (MNXM3; chebi:30616), C10H12N5O13P3, charge -4, SMILES NC1=NC=NC2=C1N=CN2[C@@H]1O[C@H](COP(=O)([O-])OP(=O)([O-])OP(=O)([O-])[O-])[C@@H](O)[C@H]1O
- PD00237 (MNXM588822; seedM:cpd29450)
- MONOMER0-158 (MNXM570853; seedM:cpd29357)

The same reaction in each source database:
- ModelSEED: ATP + Amylotriose + PD00237 = MONOMER0-158

Names: R166-RXN.c

Source identifiers: ModelSEED rxn28134
MetaNetX MNXR178203
